Left side:
- (5Z,8Z,11Z,14Z)-eicosatetraenoate [arachidonate]: CHEBI:32395; formula C20H31O2, charge -1; SMILES CCCCC/C=C\C/C=C\C/C=C\C/C=C\CCCC(=O)[O-]
- O2 [dioxygen]: CHEBI:15379; formula O2, charge 0; SMILES O=O
Right side:
- (15R)-hydroperoxy-(5Z,8Z,11Z,13E)-eicosatetraenoate [15(R)-HPETE(1−)]: CHEBI:82626; formula C20H31O4, charge -1; SMILES CCCCC[C@H](/C=C/C=C\C/C=C\C/C=C\CCCC(=O)[O-])OO
Reaction SMILES (left to right): CCCCC/C=C\C/C=C\C/C=C\C/C=C\CCCC(=O)[O-].O=O>>CCCCC[C@H](/C=C/C=C\C/C=C\C/C=C\CCCC(=O)[O-])OO
Status: approved, chemically balanced.

Enzymes curated in Swiss-Prot (9 proteins, 9 organisms):
- Homo sapiens (Human): PTGS2, Prostaglandin G/H synthase 2 (P35354; physiological direction left-to-right; experimental; PMID:9048568)
- Bos taurus (Bovine): PTGS2, Prostaglandin G/H synthase 2 (O62698; physiological direction left-to-right; by similarity)
- Cavia porcellus (Guinea pig): PTGS2, Prostaglandin G/H synthase 2 (P70682; physiological direction left-to-right; by similarity)
- Equus caballus (Horse): PTGS2, Prostaglandin G/H synthase 2 (O19183; physiological direction left-to-right; by similarity)
- Mus musculus (Mouse): Ptgs2, Prostaglandin G/H synthase 2 (Q05769; physiological direction left-to-right; by similarity)
- Neogale vison (American mink) (Mustela vison): PTGS2, Prostaglandin G/H synthase 2 (O62725; physiological direction left-to-right; by similarity)
- Oryctolagus cuniculus (Rabbit): PTGS2, Prostaglandin G/H synthase 2 (O02768; physiological direction left-to-right; by similarity)
- Ovis aries (Sheep): PTGS2, Prostaglandin G/H synthase 2 (P79208; physiological direction left-to-right; by similarity)
- Rattus norvegicus (Rat): Ptgs2, Prostaglandin G/H synthase 2 (P35355; physiological direction left-to-right; by similarity)

Literature: PMID:9048568

These participants make up RHEA:42284: (5Z,8Z,11Z,14Z)-eicosatetraenoate + O2 = (15R)-hydroperoxy-(5Z,8Z,11Z,13E)-eicosatetraenoate
Specific form of: (5Z,8Z,11Z,14Z)-eicosatetraenoate + O2 = 15-hydroperoxy-(5Z,8Z,11Z,13E)-eicosatetraenoate (RHEA:48832)
